# D-hydroxyproline dehydrogenase
KEGG ortholog K21060
Symbol: lhpB
EC: 1.5.99.-

## Reactions catalysed
  cis-4-Hydroxy-D-proline + Acceptor <=> 1-Pyrroline-4-hydroxy-2-carboxylate + Reduced acceptor (R11428)

## Pathways
  D-Amino acid metabolism (map00470)
  Metabolic pathways (map01100)

## Modules
  Hydroxyproline degradation, trans-4-hydroxy-L-proline => 2-oxoglutarate (M00948)

## Cross-references
  COG: COG0665

## References
  Watanabe S et al. Identification and characterization of D-hydroxyproline dehydrogenase and Delta1-pyrroline-4-hydroxy-2-carboxylate deaminase involved in novel L-hydroxyproline metabolism of bacteria: metabolic convergent evolution. J Biol Chem 287:32674-88 (2012) doi:10.1074/jbc.M112.374272
